Reaction: 1,2-Diacyl-sn-glycerol(22:6(4Z,7Z,10Z,13Z,16Z,19Z)/20:4(5Z,8Z,11Z,14Z)) + phosphate = 1-4,7,10,13,16,19-docosahexaenoyl-2-5,8,11,14-eicosatetraenoyl-sn-glycerol-3-phosphate + H2O
Not balanced or not checked.
Compounds:
- 1,2-Diacyl-sn-glycerol(22:6(4Z,7Z,10Z,13Z,16Z,19Z)/20:4(5Z,8Z,11Z,14Z)) (MNXM1091584; biggM:12dgr226n3204n6)
- phosphate (MNXM9; chebi:43474), HO4P, charge -2, SMILES [H]OP(=O)([O-])[O-]
- 1-4,7,10,13,16,19-docosahexaenoyl-2-5,8,11,14-eicosatetraenoyl-sn-glycerol-3-phosphate (MNXM1093591; biggM:pa226n3204n6)
- H2O (WATER; mnx:WATER), H2O, charge 0, SMILES [H]O[H]

The same reaction in each source database:
- BiGG: Phosphate + 1,2-Diacyl-sn-glycerol(22:6(4Z,7Z,10Z,13Z,16Z,19Z)/20:4(5Z,8Z,11Z,14Z)) = H2O H2O + 1-4,7,10,13,16,19-docosahexaenoyl-2-5,8,11,14-eicosatetraenoyl-sn-glycerol-3-phosphate

Names: Phosphatidate phosphatase(22:6(4Z,7Z,10Z,13Z,16Z,19Z)/20:4(5Z,8Z,11Z,14Z))

Source identifiers: BiGG PAPA_DHA_ARA_c
MetaNetX MNXR160228
